A KEGG ortholog group

This ortholog is iron-hydrogenase subunit gamma.
KEGG ortholog K17999
Symbol: hydC
EC: 1.12.1.4
